Transcription factor: CXCL9 (C-X-C motif chemokine ligand 9)
Species: Homo sapiens
Database: OmniPath curated transcription factor targets

Targets, with the resources that list them (1):
- IRF3 (interferon regulatory factor 3): KEGG
